Pathway figure: Anaerobic pathway under TMAO and fumarate reduction conditions, determined via isotopomer path tracing
Paper: Anaerobic Central Metabolic Pathways in Shewanella oneidensis MR-1 Reinterpreted in the Light of Isotopic Metabolite Labeling . Yinjie J. Tang, et al. J Bacteriol. 2007 Feb;189(3):894-901. PMC1797319, F4

Caption: Anaerobic pathway under TMAO and fumarate reduction conditions, determined via isotopomer path tracing. The black dots denote the possible 13C-enriched positions in the key metabolites, and the white dots denote the carbon positions not enriched with 13C. The numbers below the dots are the fractions of the particular metabolites under TMAO reduction conditions, and the numbers above the dots are the fractions of the metabolites under fumarate reduction conditions. The proposed pathway model contains a serine degradation route and a TCA cycle (containing two different conditions). Under TMAO reduction conditions, net flux was through a complete TCA cycle (succinate originating from 2-ketoglutarate would not be expected to be labeled, while succinate originating from isocitrate would be expected to be labeled on its carboxyl group); under fumarate reduction conditions, there are two anapleurotic fluxes (OXA→fumarate→succinate and citrate→OXO), and the existence of a complete TCA cycle is in question given the lack of evidence for an OXO→succinate reaction. See the legend to Fig. for abbreviations.
